MNXR108338: reaction in the MetaNetX namespace

Reaction: heme b (MNXM249) + globin (MNXM90829) = deoxyhemoglobin (MNXM4007)
Not balanced or not checked.
Compounds:
- heme b (MNXM249; chebi:60344), C34H30FeN4O4, charge -2, SMILES C=CC1=C(C)C2=CC3=C(C=C)C(C)=C4C=C5C(C)=C(CCC(=O)[O-])C6=[N+]5[Fe-2]5(N7C(=CC1=[N+]25)C(C)=C(CCC(=O)[O-])C7=C6)N43
- globin (MNXM90829; chebi:5386)
- deoxyhemoglobin (MNXM4007; chebi:5656)

The same reaction in each source database:
- KEGG R03684: Hemoglobin <=> Globin + Heme
